Pathway figure: Targeting the Unfolded Protein Response as a Disease-Modifying Pathway in Dementia
Paper: Targeting the Unfolded Protein Response as a Disease-Modifying Pathway in Dementia. Emad Sidhom, et al. Int J Mol Sci. 2022 Feb;23(4):2021. PMC8877151, F2

Caption: Schematic showing points of action of drugs and experimental compounds targeting the PERK branch of the UPR and ISR. (1) The chaperone protein known as binding immunoglobulin protein (BiP) binds to misfolded proteins, resulting in (2) phosphorylation of PERK. PERK activation, in turn, leads to (3) phosphorylation of eIF2α, which reduces protein translation (4) via by preventing nucleotide exchange by eIF2B needed for initiation of translation. GSK260414 inhibits PERK phosphorylation; ISRIB prevents eIF2B binding by p-eIF2α, and trazodone also acts downstream of p-eIF2α by restoring global protein synthesis rates. Intervention at all of these steps provides exceptional neuroprotection in many animal models of neurodegenerative diseases.
